An enzyme

## Reaction
- Hydrolysis of Met!Xaa dipeptides

## Reactions in KEGG
- Aminoacyl-L-methionine + H2O <=> L-Methionine (R00657)

## Pathways
- Cysteine and methionine metabolism (map00270)

The enzyme described above: Met-Xaa dipeptidase
EC 3.4.13.12
Class: Hydrolases > Acting on peptide bonds (peptidases) > Dipeptidases
Also called: methionyl dipeptidase; dipeptidase M; Met-X dipeptidase

## Comment
- A Mn2+-activated Escherichia coli enzyme with thiol dependence

## History
- EC 3.4.13.12 created 1976

## References
- Brown JL. Purification and properties of dipeptidase M from Escherichia coli B. J Biol Chem 248:409-16 (1973) PMID:4567782
